Target: IGLV3-19
Organism: Homo sapiens
Identifier: P01714
Protein name: Immunoglobulin lambda variable 3-19

Regulation collected from pathway and interaction resources:
- FOXP3 (Forkhead box protein P3) regulates transcription of IGLV3-19 [HTRIdb; PMID 20554955]

Intercellular roles and location: cell surface, ecm, extracellular, plasma membrane, secreted